MNXR119461: tyrosine phenol-lyase

Reaction: phenol (MNXM320) + 2-aminoprop-2-enoate (MNXM734499) = L-tyrosine (MNXM76)
Mass and charge balanced.
Compounds:
- phenol (MNXM320; chebi:15882), C6H6O, charge 0, SMILES OC1=CC=CC=C1
- 2-aminoprop-2-enoate (MNXM734499; chebi:76565), C3H5NO2, charge 0, SMILES C=C([NH3+])C(=O)[O-]
- L-tyrosine (MNXM76; chebi:58315), C9H11NO3, charge 0, SMILES [NH3+][C@@H](CC1=CC=C(O)C=C1)C(=O)[O-]
EC numbers: 4.1.99.2 (tyrosine phenol-lyase)

The same reaction in each source database:
- KEGG R12759: L-Tyrosine <=> Phenol + Dehydroalanine
- MetaCyc RXN-15579: L-tyrosine => phenol + 2-aminoprop-2-enoate
- Rhea 42980: L-tyrosine = phenol + 2-aminoprop-2-enoate
- ModelSEED rxn44864: L-Tyrosine = Phenol + Dehydroalanine
